Transcription factor: STAT5A (signal transducer and activator of transcription 5A)
Organism: Homo sapiens
Source: CollecTRI
Content: signed transcription factor to target gene interactions collected from curated and text-mined resources

Activated targets (79):
- IL18 (interleukin 18): ExTRI, GEREDB; PMID 11119255
- IL5 (interleukin 5): CytReg; PMID 15735688
- CSN2 (casein beta): ExTRI, NTNU curated, TFactS, TRRUST; PMID 10358045, 10418993, 10471471, 10732325, 10834938, 10993888, 11158330, 11167825, 11287629, 11604235, 11751614, 12060651 and 34 more
- PTTG1 (PTTG1 regulator of sister chromatid separation, securin): GEREDB; PMID 20621061
- AURKA (aurora kinase A): ExTRI, GEREDB, NTNU curated; PMID 18586824, 22729867
- SLPI (secretory leukocyte peptidase inhibitor): TFactS; PMID 16293640
- CXCL9 (C-X-C motif chemokine ligand 9): CytReg; PMID 9680354
- IL6ST (interleukin 6 cytokine family signal transducer): TFactS; PMID 9169475
- SLCO1B3 (solute carrier organic anion transporter family member 1B3): ExTRI, NTNU curated, SIGNOR; PMID 15840840
- GRB10 (growth factor receptor bound protein 10): ExTRI, TFactS; PMID 16293640, 23246379
- CSN1S1 (casein alpha s1): ExTRI, TFactS; PMID 15778982, 16293640, 17170087
- DNMT3A (DNA methyltransferase 3 alpha): SIGNOR; PMID 26059451
- SSR3 (signal sequence receptor subunit 3): TFactS; PMID 16293640
- PTGS2 (prostaglandin-endoperoxide synthase 2): ExTRI, GEREDB, NTNU curated; PMID 10433370, 16585602, 21617857, 9551919
- CD84 (CD84 molecule): TFactS; PMID 16293640
- SPRR2A (small proline rich protein 2A): TFactS; PMID 16293640
- CSF2 (colony stimulating factor 2): CytReg, ExTRI, NTNU curated; PMID 18945591, 24204704
- TNFSF11 (TNF superfamily member 11): ExTRI, GEREDB; PMID 12952963, 18988671, 19796718, 24014651
- IVL (involucrin): ExTRI, GEREDB, NTNU curated; PMID 17330131
- FCGR1A (Fc gamma receptor Ia): ExTRI, TFactS; PMID 10820245, 8695838, 8830676
- LCN2 (lipocalin 2): ExTRI, Pavlidis2021; PMID 19229297
- MED22 (mediator complex subunit 22): TFactS; PMID 16293640
- MYD88 (MYD88 innate immune signal transduction adaptor): TFactS; PMID 7567467
- RGS16 (regulator of G protein signaling 16): TFactS; PMID 16293640
- PITX1 (paired like homeodomain 1): TFactS; PMID 16293640
- SOCS3 (suppressor of cytokine signaling 3): ExTRI, SIGNOR, TFactS; PMID 10359822, 11713228, 12198248, 12468433, 15778369, 17609438, 19115200, 21397011
- MYC (MYC proto-oncogene, bHLH transcription factor): GEREDB; PMID 12048235, 12967477, 17927978
- FUBP1 (far upstream element binding protein 1): TFactS; PMID 16293640
- ANP32A (acidic nuclear phosphoprotein 32 family member A): TFactS; PMID 16293640
- GRK5 (G protein-coupled receptor kinase 5): TFactS; PMID 16293640
- LONP1 (lon peptidase 1, mitochondrial): TFactS; PMID 15528381
- IL4 (interleukin 4): CytReg, ExTRI; PMID 10421786, 17041005, 18820682, 23727894
- TLR2 (toll like receptor 2): ExTRI, TFactS; PMID 11254708
- BCL2L1 (BCL2 like 1): DoRothEA-A, ExTRI, SIGNOR, TFactS, TRRUST; PMID 10428030, 10428780, 10435632, 10727459, 10964754, 10979976, 11731240, 11756417, 12946994, 15545372, 15626738, 16214938 and 2 more
- PIM2 (Pim-2 proto-oncogene, serine/threonine kinase): SIGNOR; PMID 15769897, 16146838
- EBF1 (EBF transcription factor 1): ExTRI, Pavlidis2021; PMID 12811842, 17101802
- HBB (hemoglobin subunit beta): SIGNOR; PMID 9168989
- FOS (Fos proto-oncogene, AP-1 transcription factor subunit): ExTRI, NTNU curated; PMID 10512880, 9885561
- PIM1 (Pim-1 proto-oncogene, serine/threonine kinase): DoRothEA-A, ExTRI, GEREDB, SIGNOR; PMID 11564778, 14695224, 15498859, 16146838
- PSAP (prosaposin): TFactS; PMID 16293640
- IL10 (interleukin 10): CytReg, ExTRI; PMID 18768844, 23797738
- SSPOP (SCO-spondin, pseudogene): TFactS; PMID 16293640
- KRT17 (keratin 17): TFactS; PMID 16293640
- PDK4 (pyruvate dehydrogenase kinase 4): ExTRI, NTNU curated; PMID 17360981, 22698918
- IRF5 (interferon regulatory factor 5): SIGNOR; PMID 25506346
- LIF (LIF interleukin 6 family cytokine): ExTRI, NTNU curated; PMID 21901172
- PROX1 (prospero homeobox 1): ExTRI, NTNU curated; PMID 22719258
- IL2RA (interleukin 2 receptor subunit alpha): ExTRI, TFactS; PMID 16670309, 8943338, 9541574
- IFNG (interferon gamma): CytReg, ExTRI, TRRUST; PMID 12759422, 15528362, 7796811, 7875295, 9831114
- ID1 (inhibitor of DNA binding 1): ExTRI, NTNU curated; PMID 12574125, 16618731
- CEBPA (CCAAT enhancer binding protein alpha): GEREDB; PMID 12970402, 16455947
- CCND3 (cyclin D3): ExTRI, GEREDB; PMID 19734904
- CCL2 (C-C motif chemokine ligand 2): ExTRI, GEREDB; PMID 18089573
- KLK8 (kallikrein related peptidase 8): TFactS; PMID 16293640
- GLUL (glutamate-ammonia ligase): TFactS; PMID 17006929
- IL9 (interleukin 9): CytReg, ExTRI, NTNU curated; PMID 15735688, 23376058, 23727894, 24550509, 24879792
- PRF1 (perforin 1): ExTRI, TFactS; PMID 10072525, 15963857, 20096607
- IGF1 (insulin like growth factor 1): DoRothEA-A, ExTRI, HTRI, SIGNOR, TFactS; PMID 10050749, 14532269, 15677453, 17509524, 18276757, 19920132, 20372799, 20378540, 21651786, 23071812
- PAX5 (paired box 5): ExTRI, TFactS; PMID 12811842, 15944278
- TXNRD3 (thioredoxin reductase 3): TFactS; PMID 16293640
- CCL8 (C-C motif chemokine ligand 8): GEREDB; PMID 18981157
- TFRC (transferrin receptor): ExTRI, GEREDB; PMID 18552213, 21359952
- MUC1 (mucin 1, cell surface associated): TFactS; PMID 11084045
- CDKN1A (cyclin dependent kinase inhibitor 1A): ExTRI, NTNU curated, SIGNOR; PMID 15003515, 21038417
- SCGB3A1 (secretoglobin family 3A member 1): GEREDB; PMID 18978304
- PRLR (prolactin receptor): ExTRI, GEREDB, NTNU curated; PMID 10373481, 11145745
- HMGCR (3-hydroxy-3-methylglutaryl-CoA reductase): TFactS; PMID 16293640
- RARB (retinoic acid receptor beta): GOA; PMID 12393611
- CLNK (cytokine dependent hematopoietic cell linker): ExTRI, GEREDB; PMID 15358227
- SOCS2 (suppressor of cytokine signaling 2): ExTRI, SIGNOR, TFactS; PMID 12468433, 16293640, 22291912
- CHORDC1 (cysteine and histidine rich domain containing 1): TFactS; PMID 16293640
- MAF (MAF bZIP transcription factor): ExTRI, Pavlidis2021; PMID 21876034
- CISH (cytokine inducible SH2 containing protein): ExTRI, GEREDB, SIGNOR, TFactS; PMID 11696536, 11713228, 15769897, 15778369, 16125365, 17001312, 19036881, 9129017
- CCND1 (cyclin D1): ExTRI, NTNU curated, TFactS, TRRUST; PMID 10064602, 14645506, 15885880, 16155412, 18024957, 18927468, 19426693, 20372799, 21719533, 23223023, 23504816
- HBA2 (hemoglobin subunit alpha 2): SIGNOR; PMID 9168989
- RAD51 (RAD51 recombinase): ExTRI, GEREDB, SIGNOR, TFactS; PMID 12024032, 15626738, 16398215
- DPAGT1 (dolichyl-phosphate N-acetylglucosaminephosphotransferase 1): ExTRI, GEREDB, TFactS; PMID 12649593
- ESR1 (estrogen receptor 1): ExTRI, TFactS, TRRUST; PMID 11682624, 11682625, 11731618, 22201800
- OSM (oncostatin M): CytReg, ExTRI, TFactS; PMID 10428780, 10556323, 21457934, 8605875

Repressed targets (11):
- SUMO1 (small ubiquitin like modifier 1): TRRUST; PMID 22723377
- ID2 (inhibitor of DNA binding 2): ExTRI, GEREDB; PMID 19010462
- FASN (fatty acid synthase): NTNU curated; PMID 15983196
- IL13 (interleukin 13): CytReg; PMID 18820682
- MEF2C (myocyte enhancer factor 2C): Pavlidis2021, SIGNOR; PMID 21261500
- IRF1 (interferon regulatory factor 1): ExTRI, GEREDB; PMID 9341115, 9806359
- CDKN2B (cyclin dependent kinase inhibitor 2B): ExTRI, TRRUST; PMID 21038417, 22723377
- NPM1 (nucleophosmin 1): ExTRI, NTNU curated; PMID 17922009
- NR3C2 (nuclear receptor subfamily 3 group C member 2): GEREDB; PMID 10418993
- LEF1 (lymphoid enhancer binding factor 1): ExTRI, NTNU curated; PMID 24394665
- BCL6 (BCL6 transcription repressor): ExTRI, GEREDB, NTNU curated, TFactS, TRRUST; PMID 15711548, 16819511, 20124477, 20498019, 23716595

Targets with no sign in the literature, counted as activated by default (125):
- AR (androgen receptor): ExTRI; PMID 19417088
- GAS1 (growth arrest specific 1): ExTRI; PMID 12869589, 16155412
- QPCT (glutaminyl-peptide cyclotransferase): ExTRI; PMID 21518963
- NOX5 (NADPH oxidase 5): ExTRI; PMID 17947454
- CD207 (CD207 molecule): ExTRI; PMID 21602494
- HRH1 (histamine receptor H1): ExTRI, TRRUST; PMID 24535227
- SLC10A1 (solute carrier family 10 member 1): ExTRI; PMID 12547402
- IL2 (interleukin 2): ExTRI; PMID 10022878, 11435608, 17182565, 17911616, 22854263, 24550509, 24587342, 7479881, 8683106, 8943338, 9121484, 9817603
- IGF2 (insulin like growth factor 2): ExTRI; PMID 18253483
- STAT3 (signal transducer and activator of transcription 3): ExTRI; PMID 14973375, 19491198
- C4A (complement C4A (Chido/Rodgers blood group)): ExTRI; PMID 9671750
- PML (PML nuclear body scaffold): ExTRI; PMID 11167825
- CD3E (CD3 epsilon subunit of T-cell receptor complex): ExTRI; PMID 16670309
- HSD11B2 (hydroxysteroid 11-beta dehydrogenase 2): ExTRI, NTNU curated; PMID 18378698
- FOXP3 (forkhead box P3): ExTRI, NTNU curated; PMID 17182565, 24298014
- NF1 (neurofibromin 1): ExTRI; PMID 16180719
- ABCB1 (ATP binding cassette subfamily B member 1): ExTRI; PMID 21356308
- GHR (growth hormone receptor): ExTRI, GEREDB; PMID 12488452, 15840840, 17412814
- CD8A (CD8 subunit alpha): ExTRI; PMID 24006458
- CD36 (CD36 molecule (CD36 blood group)): ExTRI; PMID 21431790
- DIO2 (iodothyronine deiodinase 2): ExTRI; PMID 16728495
- TFAP2A (transcription factor AP-2 alpha): ExTRI; PMID 10674402
- FOXA3 (forkhead box A3): ExTRI; PMID 19819986
- PIK3R1 (phosphoinositide-3-kinase regulatory subunit 1): ExTRI; PMID 24218138
- CYP2B6 (cytochrome P450 family 2 subfamily B member 6): ExTRI; PMID 16289657
- BCL2L11 (BCL2 like 11): ExTRI; PMID 24825007
- RHOH (ras homolog family member H): ExTRI; PMID 20738848
- IRF8 (interferon regulatory factor 8): ExTRI; PMID 18342552
- UCP1 (uncoupling protein 1): ExTRI; PMID 14966273
- GFI1 (growth factor independent 1 transcriptional repressor): ExTRI; PMID 24018353
- PCK1 (phosphoenolpyruvate carboxykinase 1): ExTRI; PMID 22977252
- LEP (leptin): ExTRI; PMID 21651786
- BMX (BMX non-receptor tyrosine kinase): ExTRI; PMID 9373245
- HSD3B2 (hydroxy-delta-5-steroid dehydrogenase, 3 beta- and steroid delta-isomerase 2): ExTRI; PMID 10406460, 12429139, 12697691, 15632317
- ACOX1 (acyl-CoA oxidase 1): ExTRI; PMID 16650827
- EOMES (eomesodermin): ExTRI; PMID 24006458
- NR3C1 (nuclear receptor subfamily 3 group C member 1): ExTRI; PMID 9252424
- CD69 (CD69 molecule): ExTRI; PMID 16670309
- IFNA1 (interferon alpha 1): ExTRI; PMID 7796811, 8683106, 9831114
- HSPA8 (heat shock protein family A (Hsp70) member 8): ExTRI; PMID 18537972
- EPO (erythropoietin): ExTRI; PMID 7744007
- DCN (decorin): ExTRI; PMID 18342552, 21602494, 23033267
- VIM (vimentin): ExTRI; PMID 12529425
- BCL10 (BCL10 immune signaling adaptor): ExTRI; PMID 19709433
- LTA (lymphotoxin alpha): ExTRI, GEREDB; PMID 9541574
- NTRK1 (neurotrophic receptor tyrosine kinase 1): ExTRI, GEREDB; PMID 15702476
- IL21 (interleukin 21): ExTRI; PMID 18296629
- A2M (alpha-2-macroglobulin): ExTRI; PMID 7519723, 8825557
- ACO1 (aconitase 1): ExTRI, NTNU curated; PMID 16886906, 21359952
- ALK (ALK receptor tyrosine kinase): ExTRI; PMID 17922009
- CITED2 (Cbp/p300 interacting transactivator with ED-rich tail 2): ExTRI; PMID 18413343
- KITLG (KIT ligand): ExTRI; PMID 7796811
- STAT5B (signal transducer and activator of transcription 5B): ExTRI; PMID 15043997, 17997837, 21542777
- BCR (BCR activator of RhoGEF and GTPase): ExTRI; PMID 10964754
- PRB1 (proline rich protein BstNI subfamily 1): ExTRI; PMID 9347619
- TSPOAP1 (TSPO associated protein 1): ExTRI; PMID 16670309
- PI3 (peptidase inhibitor 3): ExTRI; PMID 11756417, 14660677
- GNLY (granulysin): ExTRI, GEREDB; PMID 20889547
- SRC (SRC proto-oncogene, non-receptor tyrosine kinase): ExTRI; PMID 18996136
- EGF (epidermal growth factor): ExTRI; PMID 12697691, 18996136, 21617857
- CPD (carboxypeptidase D): ExTRI; PMID 24433040
- IL6 (interleukin 6): ExTRI; PMID 10566591, 22854263, 9240457
- GLYCAM1 (glycosylation dependent cell adhesion molecule 1 (pseudogene)): ExTRI; PMID 12869589
- GAS2 (growth arrest specific 2): ExTRI, NTNU curated; PMID 12869589
- IL18R1 (interleukin 18 receptor 1): ExTRI; PMID 16887981
- IL7 (interleukin 7): ExTRI; PMID 12811842, 18042802
- JAK3 (Janus kinase 3): ExTRI; PMID 16289657
- STK11 (serine/threonine kinase 11): TRRUST; PMID 24913037
- EPOR (erythropoietin receptor): ExTRI; PMID 10882725, 11013351
- BCL2 (BCL2 apoptosis regulator): ExTRI; PMID 14500638, 14695224
- ABL1 (ABL proto-oncogene 1, non-receptor tyrosine kinase): ExTRI; PMID 24753251
- NFATC2 (nuclear factor of activated T cells 2): ExTRI; PMID 21964595
- TNFRSF11A (TNF receptor superfamily member 11a): ExTRI; PMID 9773981
- SP1 (Sp1 transcription factor): TRRUST; PMID 17922009
- JAK2 (Janus kinase 2): ExTRI; PMID 10882725, 11713228, 16847321, 19036881, 19638583, 21719533, 7744007, 9343435, 9698919
- AKT1 (AKT serine/threonine kinase 1): ExTRI; PMID 18042802, 20385773, 24218138, 24469394
- SAMHD1 (SAM and HD domain containing deoxynucleoside triphosphate triphosphohydrolase 1): ExTRI; PMID 9806359
- SHC1 (SHC adaptor protein 1): ExTRI; PMID 11509615
- SOCS1 (suppressor of cytokine signaling 1): ExTRI; PMID 23716134, 24018353
- FGF21 (fibroblast growth factor 21): ExTRI; PMID 22166977
- CCL1 (C-C motif chemokine ligand 1): GEREDB; PMID 18981157
- SOCS6 (suppressor of cytokine signaling 6): ExTRI; PMID 22125600
- PIAS3 (protein inhibitor of activated STAT 3): ExTRI; PMID 20854925
- STAT5A (signal transducer and activator of transcription 5A): ExTRI; PMID 10471471, 12683938, 12819296, 15963857, 16819511, 17922009, 19339209, 19417088, 21964595, 23262295, 23729680, 9773981
- CALCA (calcitonin related polypeptide alpha): ExTRI; PMID 23729680
- IL17A (interleukin 17A): ExTRI; PMID 17363300
- CEL (carboxyl ester lipase): TRRUST; PMID 9841868
- MAPK8 (mitogen-activated protein kinase 8): GEREDB; PMID 19665449
- GAST (gastrin): ExTRI; PMID 24433040
- DLL1 (delta like canonical Notch ligand 1): ExTRI, NTNU curated; PMID 12697691
- CSF3 (colony stimulating factor 3): ExTRI; PMID 24394665
- SLC30A2 (solute carrier family 30 member 2): ExTRI, NTNU curated; PMID 19494234, 20133611
- C4B_2 (complement component 4B (Chido/Rodgers blood group), copy 2): ExTRI; PMID 9671750
- CD44 (CD44 molecule (IN blood group)): ExTRI; PMID 16670309, 23313770
- EGFR (epidermal growth factor receptor): ExTRI; PMID 18586824, 22729867
- HSP90AA1 (heat shock protein 90 alpha family class A member 1): ExTRI; PMID 19014541
- INS (insulin): ExTRI; PMID 10373481, 11415999
- CREBBP (CREB binding lysine acetyltransferase): ExTRI; PMID 9773981
- SMN2 (survival of motor neuron 2, centromeric): ExTRI; PMID 17220171
- FOSL2 (FOS like 2, AP-1 transcription factor subunit): ExTRI, NTNU curated; PMID 24587342
- ONECUT1 (one cut homeobox 1): ExTRI; PMID 10674400, 10803577
- PRL (prolactin): ExTRI; PMID 10373481, 10406460, 11682625, 12060651, 12459499, 12819296, 15637146, 15778982, 16847321, 19036881, 20124477, 21964595 and 9 more
- TERT (telomerase reverse transcriptase): ExTRI; PMID 17525530, 21356308, 22402124
- DPF3 (double PHD fingers 3): ExTRI; PMID 24155890
- CCND2 (cyclin D2): ExTRI, TFactS, TRRUST; PMID 11160217, 12586844, 14660677, 15509806, 22723377
- RB1 (RB transcriptional corepressor 1): ExTRI; PMID 9766506
- CSF3R (colony stimulating factor 3 receptor): ExTRI; PMID 8977235
- CD34 (CD34 molecule): ExTRI; PMID 10727459, 18436865, 23797738
- TNF (tumor necrosis factor): ExTRI; PMID 11028563
- ACACA (acetyl-CoA carboxylase alpha): ExTRI; PMID 12200230
- CD24 (CD24 molecule): ExTRI; PMID 20547543
- ME3 (malic enzyme 3): ExTRI; PMID 24277936
- IL7R (interleukin 7 receptor): ExTRI; PMID 10485656, 17664008, 18042802
- GH1 (growth hormone 1): ExTRI; PMID 10373481, 10674400, 10803577, 11092411, 11564677, 12683938, 12970402, 14532269, 15677453, 17412814, 18388193, 19819986 and 4 more
- HSD3B1 (hydroxy-delta-5-steroid dehydrogenase, 3 beta- and steroid delta-isomerase 1): ExTRI; PMID 15632317
- INS-IGF2 (INS-IGF2 readthrough): ExTRI; PMID 11415999, 8776725
- PIK3C3 (phosphatidylinositol 3-kinase catalytic subunit type 3): ExTRI; PMID 14660677
- NCAM2 (neural cell adhesion molecule 2): ExTRI; PMID 16840779
- SCNN1A (sodium channel epithelial 1 subunit alpha): ExTRI; PMID 18388193
- PTPN2 (protein tyrosine phosphatase non-receptor type 2): ExTRI; PMID 11773439
- IGF1R (insulin like growth factor 1 receptor): ExTRI; PMID 23071812
- SFTPB (surfactant protein B): ExTRI; PMID 21317380
- LTF (lactotransferrin): ExTRI; PMID 9666128
- FKBP1A (FKBP prolyl isomerase 1A): ExTRI; PMID 21518963
- IL3 (interleukin 3): ExTRI; PMID 10064602, 12574125, 14627821, 15358227, 24367002
